Reaction: NADH + propanoyl-CoA + CO2 = 2-methyl-3-oxopropanoate + CoA + NAD(+)
Mass and charge balanced.
Compounds:
- NADH (MNXM10; chebi:57945), C21H27N7O14P2, charge -2, SMILES NC(=O)C1=CN([C@@H]2O[C@H](COP(=O)([O-])OP(=O)([O-])OC[C@H]3O[C@@H](N4C=NC5=C4N=CN=C5N)[C@H](O)[C@@H]3O)[C@@H](O)[C@H]2O)C=CC1
- propanoyl-CoA (MNXM1364266; chebi:57392), C24H36N7O17P3S, charge -4, SMILES CCC(=O)SCCNC(=O)CCNC(=O)[C@H](O)C(C)(C)COP(=O)([O-])OP(=O)([O-])OC[C@H]1O[C@@H](N2C=NC3=C2N=CN=C3N)[C@H](O)[C@@H]1OP(=O)([O-])[O-]
- CO2 (MNXM13; chebi:16526), CO2, charge 0, SMILES O=C=O
- 2-methyl-3-oxopropanoate (MNXM305; chebi:57700), C4H5O3, charge -1, SMILES CC(C=O)C(=O)[O-]
- CoA (MNXM727276; chebi:57287), C21H32N7O16P3S, charge -4, SMILES CC(C)(COP(=O)([O-])OP(=O)([O-])OC[C@H]1O[C@@H](N2C=NC3=C2N=CN=C3N)[C@H](O)[C@@H]1OP(=O)([O-])[O-])[C@@H](O)C(=O)NCCC(=O)NCCS
- NAD(+) (MNXM8; chebi:57540), C21H26N7O14P2, charge -1, SMILES NC(=O)C1=CC=C[N+]([C@@H]2O[C@H](COP(=O)([O-])OP(=O)([O-])OC[C@H]3O[C@@H](N4C=NC5=C4N=CN=C5N)[C@H](O)[C@@H]3O)[C@@H](O)[C@H]2O)=C1

The same reaction in each source database:
- BiGG: CO2 CO2 + Nicotinamide adenine dinucleotide - reduced + Propanoyl-CoA = Coenzyme A + Nicotinamide adenine dinucleotide + 2-Methyl-3-oxopropanoate
- KEGG: 2-Methyl-3-oxopropanoate + CoA + NAD+ <=> Propanoyl-CoA + CO2 + NADH + H+
- SABIO-RK: NAD+ + Coenzyme A + 2-Methyl-3-oxopropanoate = NADH + H+ + CO2 + Propanoyl-CoA
- ModelSEED: NAD + CoA + 3-Oxo-2-methylpropanoate = NADH + CO2 + Propionyl-CoA
- VMH: Nicotinamide adenine dinucleotide + Coenzyme A + 2-methyl-3-oxopropanoate => Nicotinamide adenine dinucleotide - reduced + Carbon dioxide + Propanoyl-CoA

Names: Methylmalonate semialdehyde dehydrogenase; Methylmalonate-semialdehyde dehydrogenase; 2-methyl-3-oxopropanoate:NAD+ oxidoreductase (CoA-propanoylating); 2-Methyl-3-oxopropanoate:NAD+ oxidoreductase (CoA-propanoylating); (CoA-propanoylating); R00922; methylmalonate-semialdehyde dehydrogenase; methylmalonate-semialdehyde dehydrogenase (CoA acylating)
EC numbers: 1.2.1.27 (methylmalonate-semialdehyde dehydrogenase (CoA acylating))
Source identifiers: BiGG MMSAD1, BiGG MMSAD1m, KEGG R00922, SABIO-RK 1242, ModelSEED rxn00671, VMH MMSAD1, VMH MMSAD1m
MetaNetX MNXR188437
